GDF6 in regulation of neural development in Xenopus
GO-CAM causal activity model. Organism: Xenopus laevis.
Gene products: gdf6.L

Activities in causal order:
1. growth factor activity, enabled by gdf6.L [morpholino experiment: PMID 17010201]
   is causally upstream of or within step 4 (positive regulation of cell population proliferation) [morpholino experiment, terminal deoxynucleotidyl transferase dUTP nick end labeling assay: PMID 17010201]; neuron differentiation [morpholino experiment: PMID 17010201]; step 2 (positive regulation of SMAD protein signal transduction) [morpholino experiment: PMID 17010201]
   is causally upstream of or within, negative effect (-) step 3 (programmed cell death) [morpholino experiment: PMID 17010201]
2. positive regulation of SMAD protein signal transduction
   is causally upstream of or within, positive effect (+) eye development [morpholino experiment: PMID 17010201]
3. programmed cell death
   occurs in: neural progenitor cell [PMID 17010201]
4. positive regulation of cell population proliferation
   is causally upstream of or within, positive effect (+) eye development [morpholino experiment: PMID 17010201]